One subsystem of iWFL_1372, a genome-scale metabolic model of Escherichia coli W: 10 reactions and 13 genes.

1. Alanine racemase, EC 5.1.1.1
   L-Alanine <-> D-Alanine  (cytosol)
   Genes: dadX or alr
   Rhea 20252, 20251; KEGG R00401; MetaNetX MNXR95693

2. D-Amino acid dehydrogenase, EC 1.4.99.1
   D-Alanine + FAD + H2O -> FADH2 + Ammonium + Pyruvate  (cytosol)
   Genes: dadA
   MetaNetX MNXR97073

3. L-alanine transaminase, EC 2.6.1.2
   2-Oxoglutarate + L-Alanine <-> L-Glutamate + Pyruvate  (cytosol)
   Genes: yfbQ or yfdZ
   Rhea 19453, 19455; KEGG R00258; MetaNetX MNXR95698

4. Aspartate transaminase, EC 2.6.1.1
   2-Oxoglutarate + L-Aspartate <-> L-Glutamate + Oxaloacetate  (cytosol)
   Genes: aspC
   Rhea 21824, 21827; KEGG R00355; MetaNetX MNXR96079

5. L-asparaginase, EC 3.5.1.38, 3.5.5.4, 3.5.1.1
   L-Asparagine + H2O -> L-Aspartate + Ammonium  (periplasm)
   Genes: ansB
   Rhea 21017, 21019; KEGG R00485; MetaNetX MNXR96056

6. Valine-pyruvate aminotransferase, EC 2.6.1.66
   3-Methyl-2-oxobutanoate + L-Alanine -> Pyruvate + L-Valine  (cytosol)
   Genes: ybhT
   Rhea 22915, 22914; KEGG R01215; MetaNetX MNXR105217

7. L-asparaginase, EC 3.5.1.38, 3.5.5.4, 3.5.1.1
   L-Asparagine + H2O -> L-Aspartate + Ammonium  (cytosol)
   Genes: ansA or iaaA
   Rhea 21017, 21019; KEGG R00485; MetaNetX MNXR96056

8. Asparagine synthase (glutamine-hydrolysing), EC 6.3.5.4
   L-Aspartate + ATP + L-Glutamine + H2O -> AMP + L-Asparagine + L-Glutamate + H+ + Diphosphate  (cytosol)
   Genes: asnB
   Rhea 12231, 12229; KEGG R00578; MetaNetX MNXR96059

9. Asparagine synthetase, EC 6.3.1.1, 6.3.5.4
   L-Aspartate + ATP + Ammonium -> AMP + L-Asparagine + H+ + Diphosphate  (cytosol)
   Genes: asnA
   Rhea 11372, 11375; KEGG R00483; MetaNetX MNXR96060

10. L-aspartase, EC 4.3.1.1
   L-Aspartate -> Fumarate + Ammonium  (cytosol)
   Genes: aspA
   Rhea 16603, 16604; KEGG R00490; MetaNetX MNXR96099

Genes: dadX, alr, yfbQ, yfdZ, ansA, iaaA, ansB, asnB, asnA, aspA, aspC, dadA, ybhT

Subsystem: Alanine and Aspartate Metabolism